Pathway figure: Low-avidity signaling of B2-integrin regulates toll-like receptors (TLR) signaling in macrophages
Paper: Cross Talk between Inhibitory Immunoreceptor Tyrosine-Based Activation Motif-Signaling and Toll-Like Receptor Pathways in Macrophages and Dendritic Cells. Ivan Hirsch, et al. Front Immunol. 2017;8:394. PMC5383719, Figure 3
Text mining of the figure suggests these Homo sapiens genes: TLR4, SRC, MYD88, SYK, CD2AP

Caption: Low-avidity signaling of β2-integrin regulates toll-like receptors (TLR) signaling in macrophages. (A) Inside-out signals are initiated by TLR4 activation through phosphatidylinositol 3-OH kinase (PI3K) and effector RapL β2-integrin by separation of the cytoplasmic domains of α- and β-integrin chains. (B) β2-integrin signals in a low-avidity (without even ligand binding) outside-in manner through ITAM-associated activation of the spleen tyrosine kinase (SYK) pathway, which induces phosphorylation of Tyr227 on MyD88 and of Tyr375 on TRIF. TLR4 signaling is regulated by Cbl-b-mediated degradation of MyD88 and TRIF. Skewed position of β2-integrin indicates conformational changes after separation of the cytoplasmic domains α and β. (C) Cbl-b associates with CD2-associated protein (CD2AP, CIN85) and enhances the ubiquitination and degradation of SYK and FcεRIγ. Ubiquitinated MyD88 and TRIF are degraded by the proteasome.
